SUN1: pathway-derived functional interactions
Reactome functional interaction network. Organism: Homo sapiens.

- SUN1 is acted on by [expression control] TCF12.
- SUN1 is functionally linked, without direction, to [same complex, shared input] ACD, H3-4, H4C1, LMNA, LMNB1, POT1, RAD21, REC8, SMC1A, SMC1B, SMC3, STAG1, STAG2, STAG3, SUN2, SYCP2, SYCP3, SYNE1, SYNE2, TERF1, TERF2, TERF2IP, TINF2.